cell division protein FtsE (ftsE, PA0374)

Organism: Pseudomonas aeruginosa PAO1
Location: Cytoplasmic Membrane
General function: cell division
Specific function: ATP binding, ATPase activity

Gene Ontology
Function: ATP binding; ATPase activity
Process: cell division